Organism: Homo sapiens
Source: miRTarBase
Content: experimentally tested microRNA to target interactions; genes are those of the organism named

Weak evidence from HITS-CLIP, PMID 19536157 (1):
- HHLA2 (HHLA2 member of B7 family)

Weak evidence from HITS-CLIP, PMID 23824327 (5):
- AQR (aquarius intron-binding spliceosomal factor)
- MYADM (myeloid associated differentiation marker)
- NCKAP5 (NCK associated protein 5)
- NEBL (nebulette)
- TAOK1 (TAO kinase 1)

Weak evidence from PAR-CLIP, PMID 20371350 (6):
- SUPT16H (SPT16 homolog, facilitates chromatin remodeling subunit)
- RAD54L2 (RAD54 like 2)
- SKIC3 (SKI3 subunit of superkiller complex)
- MRPL17 (mitochondrial ribosomal protein L17)
- EIF2S2 (eukaryotic translation initiation factor 2 subunit beta)
- TMCC1 (transmembrane and coiled-coil domain family 1)

Weak evidence from PAR-CLIP, PMID 21572407 (4):
E2F8 OTUD7B PEX11B SYNM

Weak evidence from PAR-CLIP, PMID 22012620 (3):
- CADM1 (cell adhesion molecule 1)
- FRK (fyn related Src family tyrosine kinase)
- MBNL3 (muscleblind like splicing regulator 3)

Weak evidence from PAR-CLIP, PMID 22100165 (1):
- FBXW11 (F-box and WD repeat domain containing 11)

Weak evidence from PAR-CLIP, PMID 23446348 (4):
ARIH1, DHX33, GPBP1L1, ZNF460

Weak evidence from PAR-CLIP, PMID 23592263 (15):
- CASP2 (caspase 2)
- CTPS2 (CTP synthase 2)
- DCTN5 (dynactin subunit 5)
- IRF2BP2 (interferon regulatory factor 2 binding protein 2)
- LIMD2 (LIM domain containing 2)
- PAFAH1B2 (platelet activating factor acetylhydrolase 1b catalytic subunit 2)
- RRAD (RRAD, Ras related glycolysis inhibitor and calcium channel regulator)
- SEH1L (SEH1 like nucleoporin)
- SRPRB (SRP receptor subunit beta)
- TMBIM4 (transmembrane BAX inhibitor motif containing 4)
- TUBB2A (tubulin beta 2A class IIa)
- VANGL1 (VANGL planar cell polarity protein 1)
- ZNF845 (zinc finger protein 845)
- ZNF85 (zinc finger protein 85)
- ZSWIM1 (zinc finger SWIM-type containing 1)

Weak evidence from PAR-CLIP, PMID 24398324 (1):
- SOD2 (superoxide dismutase 2)

Weak evidence from PAR-CLIP, PMID 26701625 (1):
- TUBB (tubulin beta class I)

Weak evidence from PAR-CLIP, PMID 27292025 (1):
GABARAP

microRNA: hsa-miR-6892-5p
